MNXR161331: Phospholipid: diacylglycerol acyltransferase (16:1(9Z)/20:5(5Z,8Z,11Z,14Z,17Z)/18:1(9Z))

Reaction: 1,2-Diacyl-sn-glycerol(16:1(9Z)/20:5(5Z,8Z,11Z,14Z,17Z)) + Phosphatidylcholine(18:2(9Z,12Z)/18:1(9Z)) = 1-18:2(9Z,12Z)-2-lysophosphatidylcholine + Triacylglycerol (16:1(9Z)/20:5(5Z,8Z,11Z,14Z,17Z)/18:1(9Z))
Not balanced or not checked.
Compounds:
- 1,2-Diacyl-sn-glycerol(16:1(9Z)/20:5(5Z,8Z,11Z,14Z,17Z)) (MNXM1091529; biggM:12dgr1619Z205n3)
- Phosphatidylcholine(18:2(9Z,12Z)/18:1(9Z)) (MNXM1093782; biggM:pc182n61819Z)
- 1-18:2(9Z,12Z)-2-lysophosphatidylcholine (MNXM1091653; biggM:1agpc182)
- Triacylglycerol (16:1(9Z)/20:5(5Z,8Z,11Z,14Z,17Z)/18:1(9Z)) (MNXM1094206; biggM:tag1619Z205n31819Z)

The same reaction in each source database:
- BiGG PLDAGAT_HDE_EPA_OLE_PC_8_c (Phospholipid: diacylglycerol acyltransferase (16:1(9Z)/20:5(5Z,8Z,11Z,14Z,17Z)/18:1(9Z))): 1-18:2(9Z,12Z)-2-lysophosphatidylcholine + Triacylglycerol (16:1(9Z)/20:5(5Z,8Z,11Z,14Z,17Z)/18:1(9Z)) = 1,2-Diacyl-sn-glycerol(16:1(9Z)/20:5(5Z,8Z,11Z,14Z,17Z)) + Phosphatidylcholine(18:2(9Z,12Z)/18:1(9Z))
